Pathway figure: Partners in crime: deregulation of AR activity and androgen synthesis in prostate cancer
Paper: Partners in crime: deregulation of AR activity and androgen synthesis in prostate cancer. Karen E. Knudsen, et al. Trends Endocrinol Metab. ;21(5):315-324. PMC2862880, F3
Text mining of the figure suggests these Homo sapiens genes: CYP11A1, HSD3B1, CYP17A1, AKR1C3, SRD5A2, SRD5A1, HSD17B6, AKR1C1, AKR1C2

Caption: High-affinity ligands for the AR are shown in green boxes. Gene names are in italics. Steps in the “classical” pathway that show consistent elevated transcript expression in metastatic or recurrent tumors are marked with a red arrow and those with decreased transcript level are shown with a black arrow. Changes in steps indicated by the open arrows need to be further studied. Drugs that are available for clinical use that can block each of the major steps in androgen biosynthesis are indicated in blue. Dehydroepiandrosterone (DHEA) can also be of adrenal origin and 3α-andostanediol may be produced by the backdoor pathway on route to 5α-DHT. Only the final step in the backdoor pathway to 5α-DHT is shown for clarity.
